Transcription factor: ANKRD11 (ankyrin repeat domain 11)
Species: Homo sapiens
Database: OmniPath curated transcription factor targets

Targets, with the resources that list them (5):
- NTRK2 (neurotrophic receptor tyrosine kinase 2): SIGNOR; PMID 29274743
- RAB13 (RAB13, member RAS oncogene family): SIGNOR; PMID 29274743
- CORO1B (coronin 1B): SIGNOR; PMID 29274743
- BDNF (brain derived neurotrophic factor): SIGNOR; PMID 29274743
- GAP43 (growth associated protein 43): SIGNOR; PMID 29274743
